skr-7, Protein SKR-7 (Caenorhabditis elegans)
=============================================

Lipid-related gene in the LIPID MAPS Proteome Database (LMP008268). Gene ID 178840. UniProt G5EDY3.

Synonyms: CELE_Y47D7A.1
GO process: ubiquitin-dependent protein catabolic process (IEA)
Domains: BTB/POZ_fold; E3_ubiquit_lig_SCF_Skp; Skp1_comp; Skp1_comp_POZ; Skp1_comp_dimer